Glycan: (GlcA4Me)2 (Xyl)3
KEGG glycan G07690

[Properties]
* Mass: 794.7
* Composition: (GlcA4Me)2 (Xyl)3

[Cross-references]
* CCSD
* GlyTouCan: G13003NZ
* JCGGDB: JCGG-STR013394
